Compound: Prostaglandin G2
KEGG compound C05956
Also called: PGG2

[Properties]
  Formula: C20H32O6
  Exact mass: 368.2199
  Mol weight: 368.46

[Reactions]
  Prostaglandin H2 + Acceptor + H2O <=> Prostaglandin G2 + Reduced acceptor (R00073, EC 1.14.99.1)
  Arachidonate + 2 Oxygen <=> Prostaglandin G2 (R01590, EC 1.14.99.1)

[Pathways]
  Arachidonic acid metabolism (map00590)
  Metabolic pathways (map01100)
  Platelet activation (map04611)
  Serotonergic synapse (map04726)
  Eicosanoids (map07034)

[Classification]
  Compounds with biological roles > Lipids > Eicosanoids > Prostaglandins
  Lipids > FA  Fatty acyls > FA03 Eicosanoids > FA0301 Prostaglandins

[Cross-references]
  CAS: 51982-36-6
  PubChem: 8240
  LIPIDMAPS: LMFA03010009
  PDB-CCD: PGX[PDBj]
  NIKKAJI: J10.404C
